Organism: Homo sapiens
Source: CORUM
Cell line: Sf9 cells
Purification: coimmunoprecipitation
Reference: PMID 25733868

Subunits (3):
- GNG10 (G protein subunit gamma 10): Guanine nucleotide-binding protein G(I)/G(S)/G(O) subunit gamma-10
- GNB1 (G protein subunit beta 1): Guanine nucleotide-binding protein G(I)/G(S)/G(T) subunit beta-1
- GNAS (GNAS complex locus): Guanine nucleotide-binding protein G(s) subunit alpha isoforms short

Complex: Heterotrimeric G protein complex (GNAS-L, GNB1, GNG10)
GNAS is alternatively spliced, the variant in this complex is GNAS-L.
Synonyms: GNAS-L-GNB1-GNG10 complex; G protein alpha-beta-gamma trimer; G-protein alpha(s)-L-beta1-gamma10 complex
Functions: heterotrimeric G-protein complex; signal transduction; regulation of G protein-coupled receptor signaling pathway
